Curated chemical-gene interactions, Comparative Toxicogenomics Database
Organism: Mus musculus

The compound results in increased expression of protein:
- Chrna4, Chrnb4 (PMID 15551346)

The compound results in decreased activity of protein:
- Ptgs2 (PMID 27050768)

Interactions in context:
- the compound promotes the reaction [IL4 protein results in increased expression of ARG1 mRNA] (PMID 26748080)
- the compound promotes the reaction [[Lipopolysaccharides co-treated with IFNG protein] results in decreased expression of ARG1 mRNA] (PMID 26748080)
- the compound promotes the reaction [Dihematoporphyrin Ether results in increased cleavage of BCL2 protein] (PMID 16230411)
- the compound inhibits the reaction [7,8-Dihydro-7,8-dihydroxybenzo(a)pyrene 9,10-oxide results in increased cleavage of CASP3 protein] (PMID 32115946)
- the compound inhibits the reaction [cadmium sulfate results in increased activity of CASP3 protein] (PMID 14687664)
- the compound inhibits the reaction [cadmium sulfate results in increased activity of CASP7 protein] (PMID 14687664)
- [the compound co-treated with Nicotine] inhibits the reaction [the compound results in increased expression of CHRNA4 protein] (PMID 15551346)
- [the compound results in decreased activity of PTGS2 protein] which results in decreased expression of COL10A1 mRNA (PMID 27050768)
- [the compound results in decreased activity of PTGS2 protein] which results in decreased expression of COL10A1 protein (PMID 27050768)
- the compound inhibits the reaction [Particulate Matter results in decreased expression of FLG protein] (PMID 31884678)
- the compound inhibits the reaction [Zymosan results in increased expression of HMOX1 protein] (PMID 11454666)
- Dinoprostone inhibits the reaction [the compound inhibits the reaction [Cadmium Chloride results in increased expression of ICAM1 mRNA]] (PMID 16777358)
- the compound inhibits the reaction [Cadmium Chloride results in increased expression of ICAM1 mRNA] (PMID 16777358)
- the compound inhibits the reaction [Cadmium Chloride results in increased expression of ICAM1 protein] (PMID 16777358)
- the compound inhibits the reaction [[Lipopolysaccharides co-treated with IFNG protein] results in increased expression of NOS2 mRNA] (PMID 26748080)
- the compound inhibits the reaction [[Lipopolysaccharides co-treated with IFNG protein] results in increased expression of PTGS2 mRNA] (PMID 26748080)
- the compound inhibits the reaction [Dihematoporphyrin Ether results in decreased expression of IL10 protein] (PMID 16230411)
- the compound inhibits the reaction [deoxynivalenol promotes the reaction [Lipopolysaccharides results in increased expression of IL6 protein]] (PMID 12649040)
- the compound inhibits the reaction [deoxynivalenol results in increased expression of IL6 mRNA] (PMID 12649040)
- the compound inhibits the reaction [deoxynivalenol results in increased expression of IL6 protein] (PMID 12649040)
- the compound promotes the reaction [Dihematoporphyrin Ether results in increased cleavage of PARP1 protein] (PMID 16230411)
- the compound inhibits the reaction [7,8-Dihydro-7,8-dihydroxybenzo(a)pyrene 9,10-oxide results in increased expression of PTGER2 protein] (PMID 32115946)
- the compound inhibits the reaction [7,8-Dihydro-7,8-dihydroxybenzo(a)pyrene 9,10-oxide results in increased expression of PTGER4 protein] (PMID 32115946)
- the compound inhibits the reaction [7,8-Dihydro-7,8-dihydroxybenzo(a)pyrene 9,10-oxide results in increased expression of PTGS2 protein] (PMID 32115946)
- the compound inhibits the reaction [Benzo(a)pyrene results in increased expression of PTGS2 protein] (PMID 32115946)
- the compound inhibits the reaction [Dibutyl Phthalate results in increased expression of PTGS2 protein] (PMID 35605887)
- [the compound results in decreased activity of PTGS2 protein] inhibits the reaction [trans-10,cis-12-conjugated linoleic acid results in increased chemical synthesis of Dinoprost] (PMID 22583689)
- [the compound results in decreased activity of PTGS2 protein] which results in decreased abundance of Dinoprost (PMID 27050768)
- [the compound results in decreased activity of PTGS2 protein] which results in decreased abundance of Dinoprostone (PMID 27050768)
- [the compound results in decreased activity of PTGS2 protein] which results in decreased abundance of Thromboxane A2 (PMID 27050768)
- [the compound results in decreased activity of PTGS2 protein] which results in decreased expression of RUNX2 mRNA (PMID 27050768)
- [the compound results in decreased activity of PTGS2 protein] which results in decreased expression of RUNX2 protein (PMID 27050768)
- the compound inhibits the reaction [TNF protein results in increased abundance of Dinoprostone] (PMID 9576062)

Effects on cell and tissue processes:
- the compound affects the reaction [Dihematoporphyrin Ether results in increased apoptotic process] (PMID 16230411)
- the compound inhibits the reaction [Tetrachlorodibenzodioxin results in decreased apoptotic process], in Lymphocytes, Cell Line, Tumor (PMID 17823287)
- the compound promotes the reaction [Dihematoporphyrin Ether results in increased apoptotic process], in Mammary Glands, Animal, Cell Line, Tumor (PMID 16230411)
- the compound inhibits the reaction [[7,8-Dihydro-7,8-dihydroxybenzo(a)pyrene 9,10-oxide affects cAMP biosynthetic process] which results in increased abundance of Cyclic AMP], in Cerebral Cortex, Neurons, Cells, Cultured (PMID 32115946)
- the compound promotes the reaction [Dihematoporphyrin Ether results in decreased cell population proliferation], in Mammary Glands, Animal, Cell Line, Tumor (PMID 16230411)
- the compound inhibits the reaction [[[DISC1 protein affects the susceptibility to Dronabinol] which affects glutamate metabolic process] which affects the secretion of Glutamic Acid], in Astrocytes, Cells, Cultured (PMID 30219209)
- the compound inhibits the reaction [[DISC1 protein affects the susceptibility to Dronabinol] which affects memory], in Hippocampus, Astrocytes (PMID 30219209)
- the compound inhibits the reaction [7,8-Dihydro-7,8-dihydroxybenzo(a)pyrene 9,10-oxide results in increased neuron apoptotic process], in Cerebral Cortex, Neurons, Cells, Cultured (PMID 32115946)
- the compound inhibits the reaction [Benzo(a)pyrene results in increased neuron apoptotic process], in Cerebral Cortex, Neurons (PMID 32115946)
- the compound inhibits the reaction [Sulfur Dioxide results in increased positive regulation of excitatory postsynaptic potential], in Hippocampus (PMID 26209559)
- [the compound results in decreased activity of PTGS2 protein] inhibits the reaction [trans-10,cis-12-conjugated linoleic acid affects positive regulation of prostaglandin biosynthetic process], in 3T3-L1 Cells (PMID 22583689)
- the compound inhibits the reaction [lipopolysaccharide, Escherichia coli O111 B4 results in increased positive regulation of prostaglandin secretion], in Macrophages, Cell Line (PMID 25913072)
- the compound inhibits the reaction [Lipopolysaccharides results in increased positive regulation of prostaglandin secretion involved in immune response], in Macrophages, Cell Line (PMID 26748080)
- the compound inhibits the reaction [Lipopolysaccharides results in increased prostaglandin biosynthetic process], in Bone Marrow, Macrophages, Cells, Cultured (PMID 29470957)
- the compound inhibits the reaction [Lipopolysaccharides results in increased prostaglandin biosynthetic process], in RAW 264.7 Cells (PMID 29470957)
- the compound inhibits the reaction [[7,8-Dihydro-7,8-dihydroxybenzo(a)pyrene 9,10-oxide affects prostaglandin secretion] which results in increased secretion of Dinoprostone], in Cerebral Cortex, Neurons, Cells, Cultured (PMID 32115946)

Compound: N-(2-cyclohexyloxy-4-nitrophenyl)methanesulfonamide (MeSH C080955)
